Regulon: TM0766 regulon
Species: Fervidobacterium nodosum Rt17-B1
Database: RegPrecise 3
Biological process: Hypothetical ABC transporter
Regulator family: GntR/Others
Regulator locus tag: Fnod_0429
Regulog: TM0766 - Thermotogales
Regulator type: Transcription factor
Regulation mode: repressor
Size: 4 genes in 1 operons
Method: comparative genomics reconstruction; positions are relative to the first gene's start codon

Regulated operons:
- TM0766-TM0765-TM0764-TM0763. Site: CTGTAATAGTACAATATTACAG at -68 (score 7.3). Genes: TM0766 (Fnod_0429): hypothetical regulator TM0766, GntR family; TM0765 (Fnod_0428): hypothetical ABC transporter, ATP-binding protein; TM0764 (Fnod_0427): Hypothetical ABC transporter, permease protein; TM0763 (Fnod_0426): protein of unknown function DUF74.
